A biotransformation pathway from the EAWAG-SOIL package
The environmental fate of 2,4-DNOPC was investigated in a number of laboratory studies using phenyl ring-labelled material. Results of the laboratory route of aerobic degradation carried out at 10 and 20°C are available for 2,4-DNOPC in 2 different soils. Degradation studies by Whittle (1998) and Lewis (1995) were conducted in compliance with the current guidelines and showed that 2,4-DNOPC was degraded to 2,4-DNOP by hydrolysis with further incorporation into soil and the formation of CO2. The major metabolite, 2,4-DNOP, occurred under aerobic conditions up to a maximum of 22% AR. High levels of unextractable residues (up to 43% in Whittle, 42% in Lewis) occurred by study end. Polar metabolites occurred up to 31.7% by day 7, decreasing to 4.4% by day 30 in Whittle (one soil). These compounds were not further characterised. However, polar materials and other minor components did not exceed 10% AR in the soil tested in Lewis. The study in anaerobic soil showed that up to 13% polar material occurred by day 7. These were further characterised into a maximum of 15 components, of which none exceeded 3.2% AR. A study (Corden, 2001) investigating the degradation of 2,4-DNOP in 3 soil types has been submitted, and was evaluated by the Austrian RMS in the Addendum for dinocap. 2,4-DNOP degraded mainly to bound residues, CO2 and small (<5%) amounts of polar compounds.

Pathway: Meptyldinocap (2,4-DNOPC) (enviPath, EAWAG-SOIL).